Pathway figure: circRNA-miRNA-mRNA regulatory network uncovers the circRNA_021412-miR-1972-LPIN1 signaling underlying circRNAs' effects
Paper: Circular RNA Profiling and Bioinformatic Modeling Identify Its Regulatory Role in Hepatic Steatosis. Xing-Ya Guo, et al. Biomed Res Int. 2017;2017:5936171. PMC5499244, Figure 5

Caption: circRNA-miRNA-mRNA regulatory network uncovers the circRNA_021412-miR-1972-LPIN1 signaling underlying circRNAs' effects. (a) The circRNA-miRNA-mRNA network related to transcriptional regulation. Red cycles, violet squares, and blue cycles represent circRNAs, miRNAs, and mRNAs, respectively. The size of each symbol reflects its degree, which is scored by the number of downstream targets. (b) circRNA_021412-miR-1972-LPIN1 signaling within the circRNA-miRNA-mRNA network is recognized to underlie the actions of circRNAs. (c) The circRNA_021412-miR-1972-LPIN1 signaling controls the pathway of lipid degradation via PPARα-induced ACSLs expression.
